Papola (MGI:MGI:109301)
Organism: Mus musculus
Type: Gene Ontology causal activity model

Annotated activities:
- Papola acts causally upstream of or within cytosolic mRNA polyadenylation [direct assay: PMID 18084034]
- Papola has poly(A) RNA polymerase activity [direct assay: PMID 18084034, PMID 19224921]
- Papola has protein binding; input Ahcyl1 [physical interaction: PMID 19224921]
- Papola has protein binding; input Fip1l1 [physical interaction: PMID 19224921]